MNXR102906: Phospholipid: diacylglycerol acyltransferase (18:1(9Z))

Reaction: 1,2-Diacyl-sn-glycerol (1-hexadecanoyl,2-(11Z)-octadecenoyl, 16:0/18:1(11Z)) (MNXM145578) + 1-hexadecanoyl,2-(9Z)-octadecenoyl-sn-glycerol 3-phosphate (MNXM145699) = Triacylglycerol (16:0/18:1(11Z)/18:1(9Z)) (MNXM728646) + 1-hexadecanoyl-sn-glycero-3-phosphate (MNXM732965)
Not balanced or not checked.
Compounds:
- 1,2-Diacyl-sn-glycerol (1-hexadecanoyl,2-(11Z)-octadecenoyl, 16:0/18:1(11Z)) (MNXM145578; biggM:12dgr16018111Z)
- 1-hexadecanoyl,2-(9Z)-octadecenoyl-sn-glycerol 3-phosphate (MNXM145699; biggM:pa1601819Z)
- Triacylglycerol (16:0/18:1(11Z)/18:1(9Z)) (MNXM728646; biggM:tag16018111Z1819Z)
- 1-hexadecanoyl-sn-glycero-3-phosphate (MNXM732965; chebi:57518), C19H37O7P, charge -2, SMILES CCCCCCCCCCCCCCCC(=O)OC[C@@H](O)COP(=O)([O-])[O-]

The same reaction in each source database:
- BiGG PLDAGAT16018111Z1819Z1 (Phospholipid: diacylglycerol acyltransferase (18:1(9Z))): 1-hexadecanoyl-sn-glycerol 3-phosphate + Triacylglycerol (16:0/18:1(11Z)/18:1(9Z)) = 1,2-Diacyl-sn-glycerol (1-hexadecanoyl,2-(11Z)-octadecenoyl, 16:0/18:1(11Z)) + 1-hexadecanoyl,2-(9Z)-octadecenoyl-sn-glycerol 3-phosphate
